POM121
Organism: Homo sapiens
Identifier: Q96HA1
Protein name: Nuclear envelope pore membrane protein POM 121

Regulation collected from pathway and interaction resources:
CDK1 (Cyclin-dependent kinase 1) acts on POM121 [Kinexus; PMID 18234856]
MYC (Myc proto-oncogene protein) activates POM121 [SPIKE; PMID 17093053]
Signalling regulators without a cited paper, each activates POM121: RCC1 [Wang]
AR (Androgen receptor) regulates transcription of POM121 [HTRIdb; PMID 20610535]
FOXP3 (Forkhead box protein P3) regulates transcription of POM121 [HTRIdb; PMID 20554955]
hsa-miR-1-3p targets the mRNA of POM121 [miRecords; PMID 15685193]
Phosphorylation at Thr203 by CDK1 [KEA; PMID 18234856]
Binding partners, no direction known: AGR2 [HPRD, HuRI, IntAct, SPIKE; PMID 16189514, 25416956, 16713569]; AP2B1 [HPRD, HuRI, SPIKE; PMID 16189514, 16713569]; APC [SPIKE; PMID 20936779]; ATXN1 [HPRD, SPIKE; PMID 16713569]; CEP55 [HPRD, SPIKE; PMID 16189514, 16713569]; CERT1 [HPRD, SPIKE; PMID 16189514, 16713569]; GFAP [HPRD, SPIKE; PMID 16189514, 16713569]; GOLGA2 [HPRD, SPIKE; PMID 16189514, 16713569]; GYG1 [HPRD, SPIKE; PMID 16189514, 16713569]; KPNA3 [HINT, SPIKE; PMID 33961781, 35271311, 16713569]; LPXN [HPRD, HuRI, SPIKE; PMID 16189514, 16713569]; NFKBIA [HPRD, HuRI, SPIKE; PMID 16189514, 16713569]; RBPMS [HPRD, IntAct, SPIKE; PMID 16189514, 25416956, 16713569]; TEX11 [HPRD, IntAct, SPIKE; PMID 16189514, 25416956, 16713569]; TRIM23 [HPRD, HuRI, SPIKE; PMID 16189514, 16713569]; TRIP6 [HPRD, HuRI, SPIKE; PMID 16189514, 16713569]

Intercellular roles and location: intracellular, transmembrane